Reaction: NAD+ + O-Phospho-4-hydroxy-L-threonine <-> NADH + H+ + 2-Amino-3-oxo-4-phosphonooxybutyrate (SABIO-RK)